Organism: Homo sapiens

Regulation collected from pathway and interaction resources:
ATM (Serine-protein kinase ATM) acts on [this gene product] [SPIKE; PMID 17525332]
AR (Androgen receptor) regulates transcription of [this gene product] [HTRIdb; PMID 20610535]
E2F4 (Transcription factor E2F4) regulates transcription of [this gene product] [HTRIdb; PMID 17531812]
Binding partners, no direction known: COPG1 [HINT, HPRD, Lit-BM-17; PMID 11056392, 18356299, 33961781, 35271311, 8858162, 9482852, 9751720]; COPG2 [HINT, HPRD; PMID 11056392, 33961781, 35271311]

Intercellular roles and location: intracellular

Target: COPZ1
Identifier: P61923
Protein name: Coatomer subunit zeta-1